glb1 (ZFIN:ZDB-GENE-050410-9)
Organism: Danio rerio
Type: Gene Ontology causal activity model

Annotated activities:
- glb1 has beta-galactosidase activity [direct assay: PMID 20729204]